MNXR186534: reaction in the MetaNetX namespace

Reaction: 5,6,7,8-tetrahydromethanopterin (MNXM1103753) = 5-methyl-5,6,7,8-tetrahydromethanopterin (MNXM1103787) + coenzyme M (MNXM399)
Not balanced or not checked.
Compounds:
- 5,6,7,8-tetrahydromethanopterin (MNXM1103753; chebi:58103), C30H42N6O16P, charge -3, SMILES C[C@@H]1NC2=C(N[C@H]1[C@@H](C)NC1=CC=C(C[C@H](O)[C@H](O)[C@H](O)CO[C@H]3O[C@H](COP(=O)([O-])O[C@@H](CCC(=O)[O-])C(=O)[O-])[C@@H](O)[C@H]3O)C=C1)C(=O)NC(N)=N2
- 5-methyl-5,6,7,8-tetrahydromethanopterin (MNXM1103787; chebi:58116), C31H44N6O16P, charge -3, SMILES C[C@@H]1NC2=C(C(=O)NC(N)=N2)N(C)[C@H]1[C@@H](C)NC1=CC=C(C[C@H](O)[C@H](O)[C@H](O)CO[C@H]2O[C@H](COP(=O)([O-])O[C@@H](CCC(=O)[O-])C(=O)[O-])[C@@H](O)[C@H]2O)C=C1
- coenzyme M (MNXM399; chebi:58319), C2H5O3S2, charge -1, SMILES O=S(=O)([O-])CCS
EC numbers: 2.1.1.86 (Transferred entry: 7.2.1.4)

The same reaction in each source database:
- ModelSEED rxn45838: CoM + 5-Methyl-H4MPT = H4MPT
